Key Figure: Developmental and Disease-associated Pathways Regulated by Chromodomain Helicase DNA Binding Protein 7 (CHD7).CHD7 can affect the activity of several signalling pathways that control development
Functional Insights into Chromatin Remodelling from Studies on CHARGE Syndrome. M. Albert Basson, et al. Trends Genet. 2015 Oct;31(10):600-611. PMC4604214, F3

Key Figure: Developmental and Disease-associated Pathways Regulated by Chromodomain Helicase DNA Binding Protein 7 (CHD7).CHD7 can affect the activity of several signalling pathways that control development. Established connections are in black and hypothetical interactions or associations are in blue. CHD7 regulates bone morphogenetic protein (Bmp4) expression or interacts with SMAD1 to control BMP pathway genes implicated in heart development . CHD7 can either positively regulate orthodenticle homeobox 2 (Otx2) expression during ear development , or repress Otx2 expression during early cerebellar development . The latter results in reduced fibroblast growth factor 8 (Fgf8) expression and cerebellar vermis hypoplasia. CHD7 can antagonize retinoic acid signalling in neuronal progenitors, and retinoic acid pathway inhibition can rescue inner ear defects, implying hyperactive retinoic acid signalling as a cause of inner ear defects . CHD7 interacts with SRY (sex determining region Y)-box 2 (SOX2) in neural stem cells, and co-regulates the expression of the genes encoding Jagged 1 (Jag1), GLI family zinc finger 3 (Gli3), and v-myc avian myelocytomatosis viral oncogene neuroblastoma derived homolog (Mycn) , which might explain some overlapping phenotypes with Alagile, Feingold, and Pallister Hall syndromes, although this has not been proven. Noteworthy, autosomal dominant de novo mutations in SOX2 result in a phenotype that shares features with CHARGE syndrome such as eye and outer ear malformations, oesophageal atresia, hearing loss, and hypogonadotropic hypogonadism . CHD7 loss is associated with p53 pathway hyperactivation . The underlying mechanisms might include both direct effects of CHD7 on p53 gene expression and effects on rDNA transcription, leading to defects in ribosome biogenesis . CHD7 controls sema domain, immunoglobulin domain (Ig), short basic domain, secreted, (semaphorin) 3E (sema3e) expression, which may underlie defects in neural crest cell migration and olfactory development as well as being responsible for the clinical overlap with Kallmann syndrome . CHARGE and 22q11del syndromes show phenotypic overlap . The presumed shared developmental pathways have not been identified, but are likely to include shared CHD7 and T-box 1 (TBX1) target genes. CHARGE and Kabuki syndromes also show significant clinical overlap. The genes mutated in Kabuki syndrome, encoding lysine (K)-specific methyltransferase 2D (KMT2D) and lysine (K)-specific demethylase 6A (KDM6A), encode histone modification enzymes that together might control CHD7 recruitment to H3K4me1-marked enhancer regions. Therefore, CHD7, KMT2D, and KDM6A are expected to regulate the same target genes .

Possible Homo sapiens genes, matched automatically to the figure's text: TBX1, SEMA3A, KMT2D, KDM6A, SMAD1, CHD7, SOX2, FGF10, OTX2, MYCN, GLI3, JAG1, FGF8, GBX2
Possible Mus musculus genes, matched automatically to the figure's text: Tbx1, Sema3a, Kmt2d, Kdm6a, Smad1, Chd7, Sox2, Fgf10, Otx2, Mycn, Gli3, Jag1, Fgf8, Gbx2
